Nitrogen Compounds
Mus musculus, Comparative Toxicogenomics Database, MeSH D017672

Interactions in context:
- [APOA4 protein co-treated with CBS protein] affects the abundance of Nitrogen Compounds (PMID 18224302)
- Simvastatin inhibits the reaction [[APOA4 protein co-treated with CBS protein] affects the abundance of Nitrogen Compounds] (PMID 18224302)

Effects on cell and tissue processes:
- 1-Methyl-4-phenyl-1,2,3,6-tetrahydropyridine inhibits the reaction [Nitrogen Compounds results in increased positive regulation of relaxation of smooth muscle], in Stomach (PMID 31187328)
- 1-Methyl-4-phenyl-1,2,3,6-tetrahydropyridine inhibits the reaction [Nitrogen Compounds results in increased positive regulation of relaxation of smooth muscle], in Colon (PMID 31187328)
- NG-Nitroarginine Methyl Ester inhibits the reaction [Nitrogen Compounds results in increased positive regulation of relaxation of smooth muscle], in Stomach (PMID 31187328)
- NG-Nitroarginine Methyl Ester inhibits the reaction [Nitrogen Compounds results in increased positive regulation of relaxation of smooth muscle], in Colon (PMID 31187328)
- Nitrogen Compounds results in increased positive regulation of relaxation of smooth muscle, in Stomach (PMID 31187328)
- Nitrogen Compounds results in increased positive regulation of relaxation of smooth muscle, in Colon (PMID 31187328)
